NPRL3: innate immunity interactions
Curated in InnateDB. Organism: Homo sapiens.

- ZNF414 interacts with NPRL3 (physical association). anti tag coimmunoprecipitation, epithelial cell, embryonic kidney cell line, PMID 26186194